EC 5.3.99.4: prostaglandin-I synthase (BRENDA) (part 1 of 2)
Reaction: (5Z,13E,15S)-9alpha,11alpha-epidioxy-15-hydroxyprosta-5,13-dienoate = (5Z,13E,15S)-6,9alpha-epoxy-11alpha,15-dihydroxyprosta-5,13-dienoate
Class: Isomerases > Intramolecular oxidoreductases > Other intramolecular oxidoreductases
Synonyms: Aortic cytochrom P450, CYP8A1, PGI synthase, PGI2 synthase, PGI2 synthetase, PGI2-S, PGIS, prostacyclin synthase, Prostacyclin synthetase, prostacyclin/PGI2 synthase, Prostacycline synthetase, prostaglandin I synthase, Prostaglandin I2 synthase, Prostaglandin I2 synthetase, Ptgis, Synthetase, prostacyclin
BRENDA pathways: arachidonic acid metabolism
KEGG pathways: Arachidonic acid metabolism
MetaCyc pathways: C20 prostanoid biosynthesis; arachidonate metabolites biosynthesis; icosapentaenoate metabolites biosynthesis

Protein in Homo sapiens: studied in [McNamara 1984, Lin 1988, Tanabe 1995, Zou 1997, Deng 2002, Ruan 2005, Wu 2005, Yeh 2005, Wada 2004, Kajita 2005, Kawka 2007, Poole 2006, Griffoni 2007, Lee 2008, Camacho 2008, He 2010, Cathcart 2010, Gurgul-Convey 2010, Chao 2011, Camacho 2015, Yang 2017, Klein 2015, Sasaki 2017, Velez Edwards 2017]; PTGIS (Q16647) (recombinant enzyme) [Yeh 2007]; recombinant protein [Ruan 2006]; PTGIS (Q16647) [Yeh 2009, Lian 2011]
Reaction and mechanism in Homo sapiens: (5Z,13E,15S)-9alpha,11alpha-epidioxy-15-hydroxyprosta-5,13-dienoate = (5Z,13E,15S)-6,9alpha-epoxy-11alpha,15-dihydroxyprosta-5,13-dienoate (mechanism) [Tanabe 1995]
Natural substrates and products in Homo sapiens: Prostaglandin H2 -> ? (produces prostaglandin I2 which has opposite actions on platelet aggregatory and vasoconstrictive properties) [Lin 1988]; Prostaglandin H2 -> ? (formation of prostaglandin I2 which is a powerful vasodilator and the most potent naturally occuring inhibitor of platlet aggregation. An imbalance in the ratio of prostaglandin I2 to thromboxane A2, a compound that has opposite biological properties may reflect some of the changes occuring in various pathological situations including thrombosis and ischemia) [Tanabe 1995]; (5Z,13E)-(15S)-9alpha,11alpha-epidioxy-15-hydroxyprosta-5,13-dienoate -> (5Z,13E)-(15S)-6,9alpha-epoxy-11a,15-dihydroxyprosta-5,13-dienoate (i.e. prostaglandin H2; product: prostaglandin I2) [Deng 2002]; Prostaglandin H2 -> Prostaglandin I2 (in vivo, this reaction is coupled to a previous one, where arachidonic acid is converted by cyclooxygenase and yields the substrate PGH2) [Ruan 2005]; Prostaglandin H2 -> Prostaglandin I2 [Wu 2005, Yeh 2005, Kajita 2005, He 2010, Cathcart 2010, Gurgul-Convey 2010, Lian 2011, Sasaki 2017, Velez Edwards 2017]; prostaglandin H2 -> prostacyclin [Wada 2004, Yeh 2009]; (5Z,13E,15S)-9alpha,11alpha-epidioxy-15-hydroxyprosta-5,13-dienoate -> (5Z,13E,15S)-6,9alpha-epoxy-11alpha,15-dihydroxyprosta-5,13-dienoate [Yang 2017]
Substrates and products in Homo sapiens: Prostaglandin H2 -> Prostaglandin I2 (product: prostaglandin I2) [McNamara 1984, Lin 1988, Tanabe 1995, Zou 1997]; Prostaglandin H2 -> Prostaglandin I2 [Ruan 2005]; 10-hydroperoxyoctadeca-8,12-dienoic acid -> 10-oxooctadeca-8,12-dienoic acid + 10-oxodec-8-enoic acid + 10-hydroxyoctadeca-8,12-dienoic acid [Yeh 2005]; prostaglandin H1 -> 12-hydroxy-8,10-heptadecadienoic acid + malondialdehyde [Yeh 2005]; 15-hydroperoxyeicosatetraenoic acid -> 13-hydroxy-14,15-epoxy-5,8,11-eicosatrienoic acid + 15-ketoeicosatetraenoic acid + 13-hydroxy-14,15-epoxy-5,8,11-eicosatrienoic acid + 15-ketoeicosatetraenoic acid (product: 13-hydroxy-14,15-epoxy-5,8,11-eicosatrienoic acid and 15-ketoeicosatetraenoic acid result from homolytic cleavage of the O-O bond, whereas 13-hydroxy-14,15-epoxy-5,8,11-eicosatrienoic acid + 15-ketoeicosatetraenoic acid results from heterolytic cleavage. About 80% of substrate is cleaved homolytically, and maximal velocity of homolytic cleavage is about 1.4fold faster than heterolytic cleavage) [Yeh 2007]; fusion protein linking cyclooxygenase COX-2 and prostacyclin synthase together, is able to convert arachidonic acid to prostaglandin G2, prostaglandin H2 and prostaglandin I2. Fusion protein may directly synthesize prostaglandin I2 from arachidonic acid with Km value of 0.0032 mM [Ruan 2006]
Cofactors in Homo sapiens: cytochrome P450 [Tanabe 1995]; heme [Wu 2005, Wada 2004, Yang 2017]; heme (heme/protein ratio is 0.9:1) [Yeh 2005]; heme (heme conformation and heme protein matrix interactions for human and zebrafish enzymes in the presence and absence of ligands, overview. The heme group is in the ferric, six-coordinate, low-spin state for both resting and ligand-bound enzymes of boh species. Drastically different RR shifts with heme conformational changes in both hPGIS and zPGIS upon different ligand bindings, suggesting that PGIS exhibits a ligand-specific heme conformational change to accommodate the substrate binding) [Chao 2011]
Activators (+) in Homo sapiens: the extent of prostaglandin I2 production is determined by an appropriate ratio of COX-1/COX-2 to PGIS. Human vascular endothelial cells transfected with a construct that contains COX-1 and prostaglandin-I synthase cDNAs have an equivalent increase in COX-1 and PGIS, and produce a large quantity of prostaglandin-I synthase which is more than 200fold over that produced by untransfected cells [Wu 2005]; constitutive expression of prostaglandin-I synthase and cyclooxygenase-1 in HK cells, while expression of cyclooxygenase-2 and prostaglandin-E synthase are up-regulated in response to tumor necrosis factor-alpha, tumor growth factor-beta, and lipopolysaccharide [Lee 2008]; 13-cis-retinoic acid (induces prostaglandin-I synthase activity and expression of mRNA and protein, mediated by retinoic acid receptor. Actinomycin and cycloheximide both inhibit the retinoic acid-induced expression. 13-cis-Retinoic acid additionally increases the release of prostaglandin I2, both spontaneous and thrombin-induced. Co-incubation with 13-cis-retinoic acid and interleukin-1beta results in a synergic increase in the release of prostaglandin I2) [Camacho 2008]; interleukin-1 [Cathcart 2010]; interleukin-6 [Cathcart 2010]; TNFalpha [Cathcart 2010]
Inhibitors (-) in Homo sapiens: peroxynitrite (substrate analog U46619 partially prevents inhibition) [Zou 1997]; Tetranitromethane (substrate analog U46619 partially prevents inhibition) [Zou 1997]; the enzyme is deactivated by prostaglandin H2 and peroxides [Wu 2005]; peroxynitrite (inhibits PGIS activity by nitration of Tyr 430) [Wu 2005]; tranylcypromine [Wada 2004]; rofecoxib (inhibitor of cyclooxygenase COX-2, additionally non-competitive inhibition of prostacyclin synthase) [Griffoni 2007]; rofecoxib [Cathcart 2010]; U51605 [Gurgul-Convey 2010]; clotrimazole (1-(o-chloro-alpha,alpha-diphenylbenzyl)imidazole) [Chao 2011]; miconazole (i.e. 1-[2,4-dichloro-beta-[(2,4-dichlorobenzyl)oxy]phenyl]imidazole) [Chao 2011]; minoxidil (6-(1-piperidyl)-2,4-diaminopyrimidine 3-oxide) [Chao 2011]
IC50 in Homo sapiens: 0.001 mM for rofecoxib (22°C, 0.001 mM rofecoxib completely blocks cyclooxygenase COX-2) [Griffoni 2007]
KM in Homo sapiens: 0.0133 mM for prostaglandin H2 [Yeh 2005]; 0.03 mM for prostaglandin H2 (at 24°C) [Wada 2004]; 0.059 mM for 15-hydroperoxyeicosatetraenoic acid (pH 7.5, 23°C, heterolytic cleavage) [Yeh 2007]; 0.065 mM for 15-hydroperoxyeicosatetraenoic acid (pH 7.5, 23°C, homolytic cleavage) [Yeh 2007]
Specific activity in Homo sapiens: 46 µmol/min/mg (CM column, assayed at 23°C using 30 microM prostaglandin H1 as the substrate) [Yeh 2005]; 1.6 µmol/min/mg (solubilized microsomes) [Wada 2004]; 2.6 µmol/min/mg (after calcium phosphate gel) [Wada 2004]; 4.3 µmol/min/mg (after DEAE-sepharose chromatography) [Wada 2004]; 7.1 µmol/min/mg (after hydroxyapatite chromatography) [Wada 2004]; 15 µmol/min/mg (purified enzyme, at 24°C) [Wada 2004]
Function in Homo sapiens: physiological function (PGIS over-expressed mesenchymal stem cells are more resistant to free radical stress-induced apoptosis, secrete paracrine factors to enhance immunemodulation and, thus, provide cardiac protection) [Lian 2011]; structure-function relationship analysis by a combination of resonance Raman spectroscopy and molecular dynamics simulation approaches using prostaglandin H2 analogues U46619 or (Z)-7-[(1S,4R,5R,6S)-5-[(E,3S)-3-hydroxyoct-1-enyl]-3-oxabicyclo[2.2.1]heptan-6-yl]hept-5-enoic acid, U51605 or 9alpha,11alpha-azoprosta-5Z,13E-dien-1-oic acid, and U44069 or (Z)-7-[(1R,4S,5R,6S)-6-[(E,3S)-3-hydroxyoct-1-enyl]-3-oxabicyclo[2.2.1]heptan-5-yl]hept-5-enoic acid and inhibitors minoxidil, clotrimazole, miconazole, overview [Chao 2011]; physiological function (the enzyme is critical for the regulation of platelet aggregation and vascular tone) [Sasaki 2017]; malfunction (enzyme variant rs5602 is associated with a risk of spontaneous abortion) [Velez Edwards 2017]
Expression in Homo sapiens: down-regulated (hyperglycemia and palmitate increase prostacyclin synthase nitration and reduce its activity) [He 2010]; down-regulated (a dramatic loss in PGIS mRNA levels is observed in primary lung tumor samples) [Cathcart 2010]; up-regulated (PGIS mRNA and protein expression is increased in response to mechanical cyclical stretch in both spinal ligament and uterine myometrial cells, up-regulation is observed in umbilical vein endothelial cell treated with a thromboxane analogue) [Cathcart 2010]; down-regulated (enzyme expression, in terms of mRNA and protein, are lower in tumour samples than in non-tumoural mucosa) [Camacho 2015]; up-regulated (the enzyme has enhanced expression mainly in endothelial cells of patients with immunglobulin A nephropathy) [Klein 2015]; down-regulated (the enzyme expression is downregulated in several types of cancer) [Sasaki 2017]
Localisation in Homo sapiens: endoplasmic reticulum membrane (one transmembrane segment in the NH2-terminal domain of the enzyme) [Lin 1988]; endoplasmic reticulum [Deng 2002, Cathcart 2010]; membrane (membrane-bound) [Ruan 2005]; membrane (anchors to the membrane with a single N-terminal transmembrane domain, the bulk of the enzyme is located at the cytosolic side of ER) [Wu 2005]; membrane (the recombinant enzyme associates with host cell membranes) [Yeh 2005]; microsome (localization of recombinant enzyme in infected Sf21 cells) [Wada 2004]; endoplasmic reticulum membrane [Yeh 2009]; nuclear membrane [Cathcart 2010]; plasma membrane [Cathcart 2010]
Source tissue in Homo sapiens: aorta [Tanabe 1995, Wu 2005]; EAhy 926 cell [Zou 1997]; blood platelet (microsomal fraction) [Wu 2005]; oviduct [Wu 2005]; vascular endothelial cell [Wu 2005, Cathcart 2010, Sasaki 2017]; vascular smooth muscle cell [Wu 2005]; aorta (normal aortic endothelium. Co-distribution of prostaglandin cyclase and cyclooxygenase COX-1, while expression of cyclooxygenase COX-2 is not detected in endothelium) [Kawka 2007]; endothelium (normal aortic endothelium. Co-distribution of prostaglandin cyclase and cyclooxygenase COX-1, while expression of cyclooxygenase COX-2 is not detected in endothelium) [Kawka 2007]; colon (study on involvement of enzyme polymorphism in adenomatous or hyperplastic colorectal polyps. The enzyme promoter polymorphism may affect risk of colorectal polyps and modify the effects of nonsteroidal anti-inflammatory drug use on polyp risk) [Poole 2006]; HUVEC cell [Griffoni 2007, Camacho 2008]; umbilical vein endothelial cell [Griffoni 2007, Cathcart 2010]; follicular dendritic cell line (constitutive expression of prostaglandin-I synthase and cyclooxygenase-1 in HK cells, while expression of cyclooxygenase-2 and prostaglandin-E synthase are up-regulated in response to tumor necrosis factor-alpha, tumor growth factor-beta, and lipopolysaccharide) [Lee 2008]; aortic endothelial cell (HAEC) [He 2010]; carotid artery [He 2010]; lung cancer cell [Cathcart 2010]; myometrial cell [Cathcart 2010]; neuron [Cathcart 2010]; smooth muscle cell [Cathcart 2010, Klein 2015, Sasaki 2017]; head and neck squamous carcinoma cell [Camacho 2015]; mucosa [Camacho 2015]; artery [Klein 2015]; endothelial cell [Klein 2015]; kidney [Klein 2015]; mesangial cell [Klein 2015]
Post-translational modification in Homo sapiens: diabetes induces prostacyclin synthase nitration in carotid plaques [He 2010]
Variants in Homo sapiens: DELTA-20-PGIS (PGH2 presentation to the membrane-bound mutant has a 2 to 3fold delay compared to that of membrane-bound wild-type PGIS) [Ruan 2005]; PGIS/TXAS(8-27) (the first 20 membrane anchor residues of human PGIS are replaced by the corresponding membrane anchor region of human TXAS (thromboxane A2 synthase). Efficiency of the isomerization of PGH2 to PGI2 is slowed down with approximately 25, 65, and 85% at 30, 60, and 120 s reactions, compared to the wild-type PGIS, respectively) [Ruan 2005]; C441H (no heme-binding ability, no activity) [Wada 2004]; fusion protein linking cyclooxygenase COX-2 and prostacyclin synthase together, separated by a transmembrane domain of 10 or 22 residues. Expressed protein is able to convert arachidonic acid to prostaglandin G2, prostaglandin H2 and prostaglandin I2. Fusion protein may directly synthesize prostaglandin I2 from arachidonic acid with Km value of 0.0032 mM [Ruan 2006]
Subunits in Homo sapiens: x * 57000, deduced from nucleotide sequence [Deng 2002]; monomer [Yeh 2009]
Molecular weight in Homo sapiens: 57000 Da (x * 57000, deduced from nucleotide sequence) [Deng 2002]; 57000 Da (chimer PGIS/TXAS(8-27), monomer, SDS-PAGE) [Ruan 2005]; 57000 Da (mutant delta-20-PGIS, monomer, SDS-PAGE) [Ruan 2005]; 57000 Da (wild-type, monomer, SDS-PAGE) [Ruan 2005]; 56000 Da [Wu 2005]; 48000 Da (wild-type, SDS-PAGE) [Wada 2004]; 48000 Da (mutant C441H, SDS-PAGE) [Wada 2004]; 57100 Da (calculated from the primary structure, deduced from the cDNA sequence) [Wada 2004]; 52000 Da [Cathcart 2010]; 57000 Da (determined by SDS-PAGE and Western Blot analysis) [Gurgul-Convey 2010]
pH optimum in Homo sapiens: 7.5 (kinetic assay) [Yeh 2009]
Temperature optimum in Homo sapiens: 23 °C (kinetic assay) [Yeh 2009]
Oxidation stability in Homo sapiens: human PGIS is significantly unstable when the heme cofactor appears in the reduction and/or reduction-CO binding state [Wada 2004]
Organic solvents in Homo sapiens: Triton X-100 (within 30 s, about 75% of PGH2 is presented to the PGIS active side and isomerized to PGI2 by the membrane-bound PGIS. In contrast, only about 20% of the substrate is isomerized to the product by the detergent-solubilized (Triton X-100) PGIS. Replacement of the membrane with detergent does not alter the PGIS active side conformation, but affects the substrate presentation) [Ruan 2005]
Cloning in Homo sapiens: expression in Cos-1 cells [Deng 2002]; expression in COS-7 cells [Ruan 2005]; from endothelilal cells [Wu 2005]; expression in Escherichia coli [Yeh 2005]; expression in Spodoptera frugiperda 21 cells [Wada 2004]; expression with C-terminal His-tag and hydrophilic aminoterminal segment MAKKTSS [Yeh 2007]; fusion protein linking cyclooxygenase COX-2 and prostacyclin synthase together, separated by a transmembrane domain of 10 or 22 residues [Ruan 2006]; for expression in Escherichia coli cells [Yeh 2009]; into the pcDNA3.1 vector for transfection of insulin-producing RINm5F cells [Gurgul-Convey 2010]; expressed in Mus musculus mesenchymal stem cells [Lian 2011]; recombinant expression of C-terminally His4-tagged enzyme with the first 17 amino acid residues in the N-terminal transmembrane domain replaced with a hydrophilic sequence, MAKKTSS, in Escherichia coli strain BL21/(DE3)pLys [Chao 2011]
Purification in Homo sapiens: to electrophoretic homogeneity [Yeh 2005]; recombinant enzyme is purified to homogeneity [Wada 2004]; recombinant C-terminally His4-tagged modified enzyme from Escherichia coli strain BL21/(DE3)pLys by nickel affinity chromatography and carboxymethyl cation exchange chromatography to homogeneity [Chao 2011]
Application in Homo sapiens: medicine (overexpression of PGIS is highly effective in controlling vascular diseases and ischemia-reperfusion tissue injury, gene transfer of bicistronic COX-1/PGIS has the potential for treatment of diverse clinical disorders including vascular diseases, pulmonary hypertension, and ischemia-reperfusion cerebral and cardiac injury) [Wu 2005]; medicine (the enzyme acts as a regulator of thyroid papillary carcinoma proliferation, increased expression levels may play a role in the pathogenesis of these tumors) [Kajita 2005]; medicine (upregulation of prostaglandin I2 synthesis by expression of a fusion protein linking cyclooxygenase COX-2 and prostacyclin synthase shows strong activity in inhibiting platelet aggregation induced by arachidonic acid in vitro and may be used for therapeutic inventions for strokes and heart attacks) [Ruan 2006]; medicine (study on involvement of enzyme polymorphism in adenomatous or hyperplastic colorectal polyps. The enzyme promoter polymorphism may affect risk of colorectal polyps and modify the effects of nonsteroidal anti-inflammatory drug use on polyp risk) [Poole 2006]; medicine (tyrosine nitration of prostacyclin synthase is correlated with an excessive inflammatory response in atherosclerotic carotid arteries from patients with type 2 diabetes) [He 2010]; medicine (prostacyclin synthase may be chemopreventive in cancer) [Cathcart 2010]; medicine (prostacyclin synthase overexpression apparently protects insulin-producing cells against cytokine toxicity via suppression of endoplasmic reticulum and mitochondrial stress-mediated cell death pathways) [Gurgul-Convey 2010]; medicine (co-adjuvant therapy with enzyme enhancers, such as retinoids, has therapeutic value for head and neck squamous cell carcinoma treatment) [Camacho 2015]
Names used in Homo sapiens: PGIS [Deng 2002, Ruan 2005, Wu 2005, Yeh 2005, Wada 2004, He 2010, Yeh 2009, Lian 2011, Chao 2011, Camacho 2015, Yang 2017, Klein 2015, Sasaki 2017, Velez Edwards 2017]; prostacyclin synthase [Deng 2002, Ruan 2005, Wu 2005, Yeh 2005, Wada 2004, He 2010, Yeh 2009, Cathcart 2010, Gurgul-Convey 2010, Chao 2011, Yang 2017, Klein 2015, Sasaki 2017, Velez Edwards 2017]; Prostaglandin I2 synthase [Ruan 2005, Kajita 2005, Yeh 2009]; PGI2 synthase [Kajita 2005, Sasaki 2017, Velez Edwards 2017]; CYP8A1 [Yeh 2009]; prostaglandin I synthase [Lian 2011]; PGI synthase [Camacho 2015]; prostacyclin-synthase [Camacho 2015]

Protein in Bos taurus: studied in [McNamara 1984, Haurand 1992, Terashita 1979, Turk 1980, DeWitt 1982, DeWitt 1983, Smith 1983, Hara 1994, Ullrich 1994, Ullrich 1997, Wade 1995, Zou 1996, Pereira 1993, Pereira 1994, Chegini 1990, Wade 1997, Wu 2005, Nie 2006, Griffoni 2007]
Reaction and mechanism in Bos taurus: (5Z,13E,15S)-9alpha,11alpha-epidioxy-15-hydroxyprosta-5,13-dienoate = (5Z,13E,15S)-6,9alpha-epoxy-11alpha,15-dihydroxyprosta-5,13-dienoate (mechanism) [Haurand 1992, Ullrich 1994]
Natural substrates and products in Bos taurus: Prostaglandin H2 -> ? (formation of prostaglandin I2, which is a powerful vasodilator and the most potent natural occuring inhibitor of platelet aggregation) [Hara 1994]; Prostaglandin H2 -> Prostaglandin I2 [Wu 2005]
Substrates and products in Bos taurus: Prostaglandin H2 -> Prostaglandin I2 (product: prostaglandin I2) [McNamara 1984, Terashita 1979, Turk 1980, DeWitt 1982, DeWitt 1983, Smith 1983, Hara 1994, Ullrich 1994, Ullrich 1997, Wade 1995, Zou 1996, Pereira 1993, Pereira 1994, Chegini 1990]; Prostaglandin H2 -> Prostaglandin I2 [Haurand 1992]; Prostaglandin H3 -> Prostaglandin I3 [Haurand 1992, Ullrich 1994]; Prostaglandin H2 -> Prostaglandin I2 (product: 6-keto-prostaglandin F1alpha) [DeWitt 1982]; prostaglandin H1 -> 12-hydroxyheptadecadienoic acid + malondialdehyde [Hara 1994, Ullrich 1994]; Prostaglandin H2 -> Prostaglandin I2 (product: prostaglandin I2 is readily hydrolyzed to 6-keto-prostaglandin F1alpha) [Hara 1994]; 15-oxo-Prostaglandin H2 -> 15-oxo-Prostaglandin I2 + ? [Ullrich 1994]; 8-iso-Prostaglandin H2 -> ? [Ullrich 1994]
Cofactors in Bos taurus: cytochrome P450 [Haurand 1992, Pereira 1994]; heme [Haurand 1992, Wu 2005]; heme (heme-thiolate protein) [Ullrich 1997]
Activators (+) in Bos taurus: dithiothreitol (increase in activity with increasing glutathione concentration from 0.1 mM up to 5 mM) [McNamara 1984]; reduced glutathione (increase in activity with increasing glutathione concentration from 0.1 mM up to 5 mM) [McNamara 1984]; NO (activation at moderate concentration, inhibition at high concentrations. Hemoglobin prevents both, activation and inhibition) [Wade 1997]
Inhibitors (-) in Bos taurus: tranylcypromine (10 mM, 90% inhibition in absence or presence of 2 mM reduced glutathione) [McNamara 1984]; tranylcypromine [Haurand 1992, Terashita 1979]; 15-hydroperoxy-5,8,11,13-eicosatetraenoic acid [Terashita 1979]; 3-hydroperoxy-3-methyl-2-phenyl-3H-indole [Terashita 1979]; arachidonic acid [Terashita 1979]; Hydroperoxy-fatty acids (lipoxygenase products) [Terashita 1979]; monoclonal antibodies (against prostacyclin synthase) [DeWitt 1982, Smith 1983, Ullrich 1997, Pereira 1993]; 13-hydroperoxylinoleic acid (9,11-azoprosta-5,13-dienoic acid prevents inactivation; rapid inactivation of purified enzyme during incubation with prostaglandin H2) [DeWitt 1983]; 9,11-Azoprosta-5,13-dienoic acid [DeWitt 1983, Smith 1983]; prostaglandin H2 (9,11-azoprosta-5,13-dienoic acid prevents inactivation; rapid inactivation of purified enzyme during incubation with prostaglandin H2) [DeWitt 1983]; 13-hydroperoxylinoleic acid (rapid inactivation of purified enzyme during incubation with prostaglandin H2) [Smith 1983]; prostaglandin H2 (rapid inactivation of purified enzyme during incubation with prostaglandin H2) [Smith 1983]; (1R,2S)-2-phenylcyclopropanamine [Ullrich 1994]; 6-(1-Piperidyl)-2,4-diaminopyrimidine (weak) [Ullrich 1994]; Prostaglandin H1 (slight inactivation) [Wade 1995]; prostaglandin H2 (9,11-azoprosta-5,13-dienoic acid prevents inactivation; inactivation originates primarily from a transition-state intermediate, not from malondialdehyde formed by hydrolysis of prostaglandin endoperoxides; rapid inactivation of purified enzyme during incubation with prostaglandin H2) [Wade 1995]; peroxynitrite [Zou 1996]; NO (activation at moderate concentration, reversible inhibition at high concentrations. Hemoglobin prevents both, activation and inhibition) [Wade 1997]; the enzyme is deactivated by prostaglandin H2 and peroxides [Wu 2005]; peroxynitrite (inhibits PGIS activity by nitration of tyrosine 430) [Wu 2005]; rofecoxib (inhibitor of cyclooxygenase COX-2, additionally non-competitive inhibition of prostacyclin synthase in aortic microsomal fractions. No significant inhibition up to 0.001 mM) [Griffoni 2007]
IC50 in Bos taurus: 0.01 mM for rofecoxib (22°C. No significant inhibition up to 0.001 mM) [Griffoni 2007]
KM in Bos taurus: 0.0073 mM for prostaglandin H2 [Hara 1994]; 0.009 mM for prostaglandin H2 [Hara 1994]; 0.0094 mM for Prostaglandin H1 [Hara 1994]
kcat in Bos taurus: 2.45 s-1 for prostaglandin H2 [Hara 1994]; 26.5 s-1 for Prostaglandin H1 [Hara 1994]
Specific activity in Bos taurus: 0.11 µmol/min/mg (production of 6-keto-prostaglandin F1alpha) [DeWitt 1982]; 0.975 µmol/min/mg [DeWitt 1983]; 2 µmol/min/mg [Hara 1994]; 0.136 µmol/min/mg [Pereira 1993]
Localisation in Bos taurus: microsome [McNamara 1984, Haurand 1992, Terashita 1979, Turk 1980, DeWitt 1983, Smith 1983, Ullrich 1994, Ullrich 1997, Wade 1995, Wade 1997, Griffoni 2007]; plasmalemma [Smith 1983]; membrane (anchors to the membrane with a single N-terminal transmembrane domain, the bulk of the enzyme is located at the cytosolic side of ER) [Wu 2005]
Source tissue in Bos taurus: coronary artery [McNamara 1984]; aorta [Haurand 1992, Terashita 1979, Turk 1980, DeWitt 1982, DeWitt 1983, Smith 1983, Ullrich 1997, Wade 1995, Zou 1996, Pereira 1993, Pereira 1994, Wade 1997, Wu 2005, Griffoni 2007]; endothelium [Smith 1983, Hara 1994, Chegini 1990]; smooth muscle (vascular and nonvascular) [Smith 1983]; arteriole (smooth muscle) [Chegini 1990]; corpus luteum (widely distributed among different cell types, specific binding sites which may mediate luteotropic actions of the enzyme are only present in small and large luteal cells) [Chegini 1990]; blood platelet (microsomal fraction) [Wu 2005]; vascular endothelial cell [Wu 2005]; vascular smooth muscle cell [Wu 2005]; artery (exposure of isolated coronary arteries to high glucose switches angiotensin II-stimulated prostacyclin-dependent relaxation into a persitent vascoconstriction. High glucose, but not mannitol, significantly increases superoxide and nitration of tyrosine in prostacyclin synthase. Concurrent administration of polyethylene-coated superoxide dismutase, L-nitroarginine methyl ester, or sepiapterin abolishes enzyme nitration, as well as its association with endothelial nitric oxide synthase) [Nie 2006]
Subunits in Bos taurus: x * 52000, SDS-PAGE [DeWitt 1983, Smith 1983, Hara 1994, Ullrich 1994, Pereira 1993]; x * 56628, calculation from nucleotide sequence [Hara 1994, Ullrich 1994]; x * 56675, calculation from nucleotide sequence [Pereira 1994]
Molecular weight in Bos taurus: 52000 Da (x * 52000, SDS-PAGE) [DeWitt 1983, Smith 1983, Hara 1994, Ullrich 1994, Pereira 1993]; 56628 Da (x * 56628, calculation from nucleotide sequence) [Hara 1994, Ullrich 1994]; 56675 Da (x * 56675, calculation from nucleotide sequence) [Pereira 1994]; 52000 Da [Wu 2005]; 56000 Da [Wu 2005]
Storage in Bos taurus: -80°C, partially purified enzyme, stable for 2-3 months [DeWitt 1982]
Oxidation stability in Bos taurus: the prostacyclin synthase is unusually sensitive to the redox state or sulfhydryl oxidation of the enzyme [McNamara 1984]
Application in Bos taurus: medicine (formation of monoclonal antibodies against prostacyclin synthase) [DeWitt 1982, Smith 1983]; medicine (exposure of isolated coronary arteries to high glucose switches angiotensin II-stimulated prostacyclin-dependent relaxation into a persitent vascoconstriction. High glucose, but not mannitol, significantly increases superoxide and nitration of tyrosine in prostacyclin synthase. Concurrent administration of polyethylene-coated superoxide dismutase, L-nitroarginine methyl ester, or sepiapterin abolishes enzyme nitration, as well as its association with endothelial nitric oxide synthase) [Nie 2006]
Names used in Bos taurus: PGIS [Wu 2005]; prostacyclin synthase [Wu 2005]

References:
[McNamara 1984] McNamara, D.B.; Hussey, J.L.; Kerstein, M.D.; Rosenson, R.S.; Hyman, A.L.; Kadowitz, P.J. Modulation of prostacyclin synthetase and unmasking of PGE2 isomerase in bovine coronary arterial microsomes (1984), Biochem. Biophys. Res. Commun., 118, 33-39.
[Haurand 1992] Haurand, M.; Ullrich, V. Thromboxane synthase and prostacyclin synthase as P-450 enzymes with regard to the mechanisms of PGI2 and TXA2 biosynthesis (1992), Front. Biotransform., 6, 183-199.
[Terashita 1979] Terashita, Z.i.; Nishikawa, K.; Terao, S.; Nakagawa, M.; Hino, T. A specific prostaglandin I2 synthetase inhibitor, 3-hydroperoxy-3-methyl-2-phenyl-3H-indole (1979), Biochem. Biophys. Res. Commun., 91, 72-78.
[Turk 1980] Turk, J.; Wyche, A.; Needlman, P. Inactivation of vascular prostacyclin synthetase by platelet lipoxygenase products (1980), Biochem. Biophys. Res. Commun., 95, 1628-1634.
[DeWitt 1982] DeWitt, D.L.; Smith, W.L. Monoclonal antibodies against PGI2 synthase: an immunoradiometric assay for quantitating the enzyme (1982), Methods Enzymol., 86, 240-246.
[DeWitt 1983] DeWitt, D.L.; Smith, W.L. Purification of prostacyclin synthase from bovine aorta by immunoaffinity chromatography. Evidence that the enzyme is a hemoprotein (1983), J. Biol. Chem., 258, 3285-3293.
[Smith 1983] Smith, W.L.; DeWitt, D.L.; Day, J.S. Purification, quantitation, and localization of PGI2 synthase using monoclonal antibodies (1983), Adv. Prostaglandin Thromboxane Leukot. Res., 11, 87-92.
[Hara 1994] Hara, S.; Miyata, A.; Yokoyama, C.; Inoue, H.; Brugger, R.; Lottspeich, F.; Ullrich, V.; Tanabe, T. Isolation and molecular cloning of prostacyclin synthase from bovine endothelial cells (1994), J. Biol. Chem., 269, 19897-19903.
[Lin 1988] Lin, Y.Z.; Wu, K.K.; Ruan K.H. Characterization of the secondary structure and membrane interaction of the putative membrane anchor domains of prostaglandin I2 synthase and cytochrome P450 2C1 (1988), Arch. Biochem. Biophys., 352, 78-84.
[Ullrich 1994] Ullrich, V.; Brugger, R. Prostacyclin- und Thromboxan-Synthase, neue Aspekte der Katalyse durch Hämthiolat-Enzyme (1994), Angew. Chem., 106, 1987-1996.
[Tanabe 1995] Tanabe, T.; Ullrich, V. Prostacyclin and thromboxane synthases (1995), J. Lipid Mediat. Cell Signal., 12, 243-255.
[Ullrich 1997] Ullrich, V.; Brugger, R.; Lottspeich, F.; Siegle, I. Properties of prostacyclin synthase (1997), Eicosanoids and other Bioactive Lipids in Cancer, Inflammation, and Radiation Injury, (Honn, K. V. et al. , eds. ) Plenum Press New York, 2, 113-119.
[Wade 1995] Wade, M.L.; Voelkel, N.F.; Fitzpatrick, F.A. "Suicide" inactivation of prostaglandin I2 synthase: characterization of mechanism-based inactivation with isolated enzyme and endothelial cells (1995), Arch. Biochem. Biophys., 321, 435-458.
[Zou 1996] Zou, M.H.; Ullrich, V. Peroxynitrite formed by simultaneous generation of nitric oxide and superoxide selectively inhibits bovine aortic prostacyclin synthase (1996), FEBS Lett., 382, 101-104.
[Pereira 1993] Pereira, B.; Wu, K.K.; Wang, L.H. Bovine prostacyclin synthase: purification and isolation of partial cDNA (1993), Biochem. Biophys. Res. Commun., 197, 1041-1048.
[Pereira 1994] Pereira, B.; Wu, K.K.; Wang, L.H. Molecular cloning and characterization of bovine prostacyclin synthase (1994), Biochem. Biophys. Res. Commun., 203, 59-66.
[Chegini 1990] Chegini, N.; Lei, Z.M.; Rao, C.V. Cellular distribution of prostacyclin synthase and specific prostacyclin binding sites in bovine corpora lutea of pregnancy (1990), Mol. Cell. Endocrinol., 71, 133-140.
[Zou 1997] Zou, M.; Martin, C.; Ullrich, V. Tyrosine nitration as a mechanism of selective inactivation of prostacyclin synthase by peroxynitrite (1997), Biol. Chem., 378, 707-713.
[Wade 1997] Wade, M.L.; Fitzpatrick, F.A. Nitric oxide modulates the activity of the hemoproteins prostaglandin I2 synthase and thromboxane A2 synthase (1997), Arch. Biochem. Biophys., 347, 174-180.
[Deng 2002] Deng, H.; Huang, A.; So, S.P.; Lin, Y.Z.; Ruan, K.H. Substrate access channel topology in membrane-bound prostacyclin synthase (2002), Biochem. J., 362, 545-551.
[Ruan 2005] Ruan, K.H.; Deng, H.; Wu, J.; So, S.P. The N-terminal membrane anchor domain of the membrane-bound prostacyclin synthase involved in the substrate presentation of the coupling reaction with cyclooxygenase (2005), Arch. Biochem. Biophys., 435, 372-381.
[Wu 2005] Wu, K.K.; Liou, J.Y. Cellular and molecular biology of prostacyclin synthase (2005), Biochem. Biophys. Res. Commun., 338, 45-52.
[Yeh 2005] Yeh, H.C.; Hsu, P.Y.; Wang, J.S.; Tsai, A.L.; Wang, L.H. Characterization of heme environment and mechanism of peroxide bond cleavage in human prostacyclin synthase (2005), Biochim. Biophys. Acta, 1738, 121-132.
[Wada 2004] Wada, M.; Yokoyama, C.; Hatae, T.; Shimonishi, M.; Nakamura, M.; Imai, Y.; Ullrich, V.; Tanabe, T. Purification and characterization of recombinant human prostacyclin synthase (2004), J. Biochem., 135, 455-463.
[Kajita 2005] Kajita, S.; Ruebel, K.H.; Casey, M.B.; Nakamura, N.; Lloyd, R.V. Role of COX-2, thromboxane A2 synthase, and prostaglandin I2 synthase in papillary thyroid carcinoma growth (2005), Mod. Pathol., 18, 221-227.
[Yeh 2007] Yeh, H.C.; Tsai, A.L.; Wang, L.H. Reaction mechanisms of 15-hydroperoxyeicosatetraenoic acid catalyzed by human prostacyclin and thromboxane synthases (2007), Arch. Biochem. Biophys., 461, 159-168.
[Ruan 2006] Ruan, K.H.; Deng, H.; So, S.P. Engineering of a protein with cyclooxygenase and prostacyclin synthase activities that converts arachidonic acid to prostacyclin (2006), Biochemistry, 45, 14003-14011.
[Kawka 2007] Kawka, D.W.; Ouellet, M.; Hetu, P.; Singer, I.I.; Riendeau, D. Double-label expression studies of prostacyclin synthase, thromboxane synthase and COX isoforms in normal aortic endothelium (2007), Biochim. Biophys. Acta, 1771, 45-54.
[Poole 2006] Poole, E.M.; Bigler, J.; Whitton, J.; Sibert, J.G.; Potter, J.D.; Ulrich, C.M. Prostacyclin synthase and arachidonate 5-lipoxygenase polymorphisms and risk of colorectal polyps (2006), Cancer Epidemiol. Biomarkers Prev., 15, 502-508.
[Nie 2006] Nie, H.; Wu, J.L.; Zhang, M.; Xu, J.; Zou, M.H. Endothelial nitric oxide synthase-dependent tyrosine nitration of prostacyclin synthase in diabetes in vivo (2006), Diabetes, 55, 3133-3141.
[Griffoni 2007] Griffoni, C.; Spisni, E.; Strillacci, A.; Toni, M.; Bachschmid, M.M.; Tomasi, V. Selective inhibition of prostacyclin synthase activity by rofecoxib (2007), J. Cell. Mol. Med., 11, 327-338.
[Lee 2008] Lee, I.Y.; Cho, W.; Kim, J.; Park, C.S.; Choe, J. Human follicular dendritic cells interact with T cells via expression and regulation of cyclooxygenases and prostaglandin E and I synthases (2008), J. Immunol., 180, 1390-1397.
[Camacho 2008] Camacho, M.; Rodriguez, C.; Salazar, J.; Martinez-Gonzalez, J.; Ribalta, J.; Escudero, J.R.; Masana, L.; Vila, L. Retinoic acid induces PGI synthase expression in human endothelial cells (2008), J. Lipid Res., 49, 1707-1714.
[He 2010] He, C.; Choi, H.C.; Xie, Z. Enhanced tyrosine nitration of prostacyclin synthase is associated with increased inflammation in atherosclerotic carotid arteries from type 2 diabetic patients (2010), Am. J. Pathol., 176, 2542-2549.
[Yeh 2009] Yeh, H.C.; Gerfen, G.J.; Wang, J.S.; Tsai, A.L.; Wang, L.H. Characterization of the peroxidase mechanism upon reaction of prostacyclin synthase with peracetic acid. Identification of a tyrosyl radical intermediate (2009), Biochemistry, 48, 917-928.
[Cathcart 2010] Cathcart, M.C.; Reynolds, J.V.; OByrne, K.J.; Pidgeon, G.P. The role of prostacyclin synthase and thromboxane synthase signaling in the development and progression of cancer (2010), Biochim. Biophys. Acta, 1805, 153-166.
[Gurgul-Convey 2010] Gurgul-Convey, E.; Lenzen, S. Protection against cytokine toxicity through endoplasmic reticulum and mitochondrial stress prevention by prostacyclin synthase overexpression in insulin-producing cells (2010), J. Biol. Chem., 285, 11121-11128.
[Lian 2011] Lian, W.S.; Cheng, W.T.; Cheng, C.C.; Hsiao, F.S.; Chen, J.J.; Cheng, C.F.; Wu, S.C. In vivo therapy of myocardial infarction with mesenchymal stem cells modified with prostaglandin I synthase gene improves cardiac performance in mice (2011), Life Sci., 88, 455-464.
[Chao 2011] Chao, W.C.; Lu, J.F.; Wang, J.S.; Yang, H.C.; Chen, H.H.; Lan, Y.K.; Yu, Y.C.; Chou, P.T.; Wang, L.H. Probing the interaction between prostacyclin synthase and prostaglandin H2 analogues or inhibitors via a combination of resonance Raman spectroscopy and molecular dynamics simulation approaches (2011), J. Am. Chem. Soc., 133, 18870-18879.
[Camacho 2015] Camacho, M.; Pineiro, Z.; Alcolea, S.; Garcia, J.; Balart, J.; Terra, X.; Aviles-Jurado, F.X.; Soler, M.; Quer, M.; Leon, X.; Vila, L. Prostacyclin-synthase expression in head and neck carcinoma patients and its prognostic value in the response to radiotherapy (2015), J. Pathol., 235, 125-135 .
[Yang 2017] Yang, H.C.; Yang, C.H.; Huang, M.Y.; Lu, J.F.; Wang, J.S.; Yeh, Y.Q.; Jeng, U.S. Homology modeling and molecular dynamics simulation combined with X-ray solution scattering defining protein structures of thromboxane and prostacyclin synthases (2017), J. Phys. Chem. B, 121, 11229-11240 .
[Klein 2015] Klein, T.; Klaus, G.; Koemhoff, M. Prostacyclin synthase upregulation during renal development and in glomerular disease as well as its constitutive expression in cultured human mesangial cells (2015), Mediators Inflamm., 2015, 654151 .
[Sasaki 2017] Sasaki, Y.; Ochiai, T.; Takamura, M.; Kondo, Y.; Yokoyama, C.; Hara, S. Role of prostacyclin synthase in carcinogenesis (2017), Prostaglandins Other Lipid Mediat., 133, 49-52 .
[Velez Edwards 2017] Velez Edwards, D.R.; Edwards, T.L.; Bray, M.J.; Torstenson, E.; Jones, S.; Shrubsole, M.J.; Muff, H.J.; Hartmann, K.E. Nonsteroidal anti-inflammatory drug interaction with prostacyclin synthase protects from miscarriage (2017), Sci. Rep., 7, 9874 .